MNXR123933: protein-N(pi)-phosphohistidine--D-sorbitol phosphotransferase

Reaction: D-sorbitol 6-phosphate [side 1] + an [HPr]-L-histidine [side 1] = an [HPr protein]-Npi-phospho-L-histidine [side 1] + D-sorbitol [side 2]
Mass and charge balanced. Transport between compartments.
Compounds:
- D-sorbitol 6-phosphate (MNXM1104463; chebi:60084), C6H13O9P, charge -2, SMILES O=P([O-])([O-])OC[C@@H](O)[C@@H](O)[C@H](O)[C@@H](O)CO
- an [HPr]-L-histidine (MNXM162244; metacycM:Hpr-Histidine), C6H7N3O*2, charge 0, SMILES [*]N[C@@H](CC1=CNC=N1)C([*])=O
- an [HPr protein]-Npi-phospho-L-histidine (MNXM162243; metacycM:Hpr-pi-phospho-L-histidines), C6H6N3O4P*2, charge -2, SMILES [*]N[C@@H](CC1=CN=CN1P(=O)([O-])[O-])C([*])=O
- D-sorbitol (MNXM736685; chebi:17924), C6H14O6, charge 0, SMILES OC[C@@H](O)[C@@H](O)[C@H](O)[C@@H](O)CO
EC numbers: 2.7.1.198 (protein-N(pi)-phosphohistidine--D-sorbitol phosphotransferase)

The same reaction in each source database:
- MetaCyc TRANS-RXN-169: an [HPr protein]-Npi-phospho-L-histidine [inside] + D-sorbitol [outside] => D-sorbitol 6-phosphate [inside] + an [HPr]-L-histidine [inside]
